# ATR-ATRIP DNA damage-sensing kinase complex
Organism: Schizosaccharomyces pombe 972h-
Complex Portal accession: CPX-26412
Also called: rad3-rad26 complex

Master regulator of the DNA damage response controlling a signaling cascade required for the maintenance of genomic integrity. Activated by RPA complex -coated single-stranded DNA at the site of DNA double-strand breaks and stalled replication forks. Appears to control the production of an adequate and balanced pool of deoxyribonucleotides and maintain replication fork stability.

Gene Ontology: ATR-ATRIP complex (GO:0070310); regulation of double-strand break repair (GO:2000779); nucleus (GO:0005634); protein serine/threonine kinase activity (GO:0004674)

Components:
1. rad26 (DNA repair protein rad26, UniProt P36632)
2. rad3 (Protein kinase rad3, UniProt Q02099)

EC: 2.7.11.1
Rhea reactions: RHEA:46608, RHEA:17989
Evidence: biological system reconstruction evidence based on inference from background scientific knowledge used in manual assertion (ECO:0005547)
References: PMID 11721054, PMID 10559981